Organism: Homo sapiens

Components:
1. zinc(2+) (CHEBI:29105)
2. USP12 (Ubiquitin carboxyl-terminal hydrolase 12, UniProt O75317), 1 copy
3. WDR48 (WD repeat-containing protein 48, UniProt Q8TAF3), 1 copy
4. WDR20 (WD repeat-containing protein 20, UniProt Q8TBZ3)

EC: 3.4.19.12
PDB structures: 5K1A, 5K1B
Evidence: physical interaction evidence used in manual assertion (ECO:0000353); wwpdb:5K1C
References: PMID 30466959, PMID 27373336, PMID 20147737

Complex: USP12-WDR20 deubiquitinase complex
Complex Portal accession: CPX-9361
Also called: USP12-UAF1-WDR20 complex

Deubiquitinase complex responsible for the removal of ubiquitin chains from proteins.The complex shuttles between the plasma membrane, cytoplasm and nucleus in a XPO1 (O14980)-dependent manner.

Properties: The USP domain of USP12 consists of three subdomains named as fingers, palm, and thumb. WDR48 and WDR20 stabilize the structural elements around the catalytic site of USP12 and have a synergistic effect on the activation of the deubiquitinase.

Gene Ontology: nucleus (GO:0005634); cytoplasm (GO:0005737); plasma membrane (GO:0005886); peptidase complex (GO:1905368); cysteine-type deubiquitinase activity (GO:0004843); ubiquitin binding (GO:0043130)